Reaction: (2E)-geranyl diphosphate (MNXM100) [side 1] + 4-hydroxybenzoate (MNXM164) [side 2] = diphosphate (MNXM11) [side 1] + 3-geranyl-4-hydroxybenzoate (MNXM3841) [side 2]
Mass and charge balanced. Transport between compartments.
Compounds:
- (2E)-geranyl diphosphate (MNXM100; chebi:58057), C10H17O7P2, charge -3, SMILES CC(C)=CCC/C(C)=C/COP(=O)([O-])OP(=O)([O-])[O-]
- 4-hydroxybenzoate (MNXM164; chebi:17879), C7H5O3, charge -1, SMILES O=C([O-])C1=CC=C(O)C=C1
- diphosphate (MNXM11; chebi:33019), HO7P2, charge -3, SMILES [H]OP(=O)([O-])OP(=O)([O-])[O-]
- 3-geranyl-4-hydroxybenzoate (MNXM3841; chebi:60878), C17H21O3, charge -1, SMILES CC(C)=CCC/C(C)=C/CC1=C(O)C=CC(C(=O)[O-])=C1

The same reaction in each source database:
- ModelSEED: 4-Hydroxybenzoate [outside] + Polyprenyl diphosphate [inside] = PPi [inside] + H+ [inside] + 4-Hydroxy-3-polyprenylbenzoate [outside]

Names: Polyisopentenylpyrolinate:4-hydroxybenzoate nonaprenyltransferase; 4-hydroxybenzoate polyprenyltransferase
EC numbers: 2.5.1.39 (4-hydroxybenzoate polyprenyltransferase)
Source identifiers: ModelSEED rxn06833
MetaNetX MNXR135383
